Rnu5g (MGI:MGI:2157900)
GO-CAM causal activity model. Organism: Mus musculus.

Annotated activities:
- Rnu5g has no recorded biological process [no data found: GO_REF:0000015]
- Rnu5g has no recorded molecular function [no data found: GO_REF:0000015]
Other statements:
- Rnu5g (located in nucleus) [direct assay: PMID 6167269]